Reaction: Cardiolipin (MNXM731150) + H2O (WATER) = 2-monolysocardiolipin (MNXM733507) + Fatty acid (MNXM739622)
Not balanced or not checked.
Compounds:
- Cardiolipin (MNXM731150; seedM:cpd12801), C13H16O17P2*4, charge -2, SMILES [*]C(=O)OC[C@H](COP(=O)([O-])OCC(O)COP(=O)([O-])OC[C@@H](COC([*])=O)OC([*])=O)OC([*])=O
- H2O (WATER; mnx:WATER), H2O, charge 0, SMILES [H]O[H]
- 2-monolysocardiolipin (MNXM733507; chebi:60430), C12H19O16P2*3, charge 0, SMILES [*]C(=O)OCC(O)COP(=O)(O)OCC(O)COP(=O)(O)OCC(COC([*])=O)OC([*])=O
- Fatty acid (MNXM739622; seedM:cpd19000), CHO2*, charge 0, SMILES [*]C(=O)O[H]

The same reaction in each source database:
- ModelSEED: H2O + Cardiolipin = H+ + Fatty acid + Monolysocardiolipin

Names: cardiolipin acylhydrolase; R09038
EC numbers: 3.1.1.-
Source identifiers: ModelSEED rxn15906
MetaNetX MNXR173631
